FOXO6 (forkhead box O6)
Homo sapiens, CollecTRI2

Regulator class: DNA-binding transcription factor
Content: signed links from curated resources and from text mining of abstracts (ExTRI2); counts in brackets are statements of an increase or a decrease

Activated targets (21):
- TP53 (tumor protein p53): ExTRI2; PMID 25695151
- IDH1 (isocitrate dehydrogenase (NADP(+)) 1): SIGNOR (4 up, 0 down); PMID 25648147
- FN1 (fibronectin 1): ExTRI2; PMID 35518006
- MYOD1 (myogenic differentiation 1): ExTRI2; PMID 34080654
- SOD2 (superoxide dismutase 2): ExTRI2; PMID 32863230
- CD320 (CD320 molecule): ExTRI2 (3 up, 0 down); PMID 24437489
- PPARG (peroxisome proliferator activated receptor gamma): ExTRI2 (4 up, 0 down); PMID 32639626
- LATS1 (large tumor suppressor kinase 1): ExTRI2 (2 up, 0 down); PMID 30286078
- IL1B (interleukin 1 beta): ExTRI2 (2 up, 0 down); PMID 30974318
- KIF15 (kinesin family member 15): ExTRI2 (5 up, 0 down); PMID 37799807
- MTTP (microsomal triglyceride transfer protein): ExTRI2 (5 up, 0 down); PMID 24437489
- MTOR (mechanistic target of rapamycin kinase): ExTRI2; PMID 34080654
- MYC (MYC proto-oncogene, bHLH transcription factor): ExTRI2, NTNU Curated (5 up, 0 down); PMID 23714368, 32482025
- TGFB1 (transforming growth factor beta 1): ExTRI2 (3 up, 0 down); PMID 37799807
- CAT (catalase): ExTRI2 (2 up, 0 down); PMID 25007762, 32863230
- SHH (sonic hedgehog signaling molecule): ExTRI2; PMID 30286078
- CCR2 (C-C motif chemokine receptor 2): ExTRI2; PMID 25944898
- USP7 (ubiquitin specific peptidase 7): ExTRI2 (4 up, 0 down); PMID 25695151, 33768140
- RUNX2 (RUNX family transcription factor 2): ExTRI2; PMID 30286078
- BAX (BCL2 associated X, apoptosis regulator): ExTRI2; PMID 30548643
- CCND1 (cyclin D1): ExTRI2; PMID 27227932

Repressed targets (15):
- SIRT6 (sirtuin 6): ExTRI2 (0 up, 3 down); PMID 33123950, 30464613
- SOX2 (SRY-box transcription factor 2): ExTRI2; PMID 25686219
- TRIM63 (tripartite motif containing 63): ExTRI2, SIGNOR (2 up, 1 down); PMID 21798082, 34080654
- FBXO32 (F-box protein 32): ExTRI2, SIGNOR (2 up, 1 down); PMID 21798082, 34080654
- PPARA (peroxisome proliferator activated receptor alpha): ExTRI2; PMID 32639626
- PPARGC1A (PPARG coactivator 1 alpha): ExTRI2, NTNU Curated (0 up, 3 down); PMID 23639108
- BCL2 (BCL2 apoptosis regulator): ExTRI2; PMID 30548643
- CDKN1A (cyclin dependent kinase inhibitor 1A): ExTRI2 (0 up, 3 down); PMID 32482025
- DCTN6 (dynactin subunit 6): ExTRI2; PMID 27227932
- CASP3 (caspase 3): ExTRI2; PMID 31894125
- BCL2L11 (BCL2 like 11): ExTRI2; PMID 25686219
- C1QTNF3 (C1q and TNF related 3): ExTRI2 (0 up, 3 down); PMID 36688407
- NFE2L2 (NFE2 like bZIP transcription factor 2): ExTRI2 (0 up, 3 down); PMID 31894125, 33123950
- BMF (Bcl2 modifying factor): ExTRI2; PMID 25686219
- AKT1 (AKT serine/threonine kinase 1): ExTRI2; PMID 30548643

Targets with no sign in the literature, given a positive sign by the database's default rules (1):
- PLXNA4 (plexin A4): ExTRI2; PMID 27791111
